Ifnar1 (MGI:MGI:107658)
GO-CAM causal activity model. Organism: Mus musculus.

Annotated activities:
- Ifnar1 has interferon receptor activity [mutant phenotype: PMID 16139798]
- Ifnar1 acts causally upstream of or within positive regulation of interleukin-1 beta production [mutant phenotype: PMID 23997220]
- Ifnar1 acts causally upstream of or within T cell activation [genetic interaction: PMID 17164250]
- Ifnar1 acts causally upstream of or within regulation of peptidyl-tyrosine phosphorylation [mutant phenotype: PMID 21606371]
- Ifnar1 acts causally upstream of or within type I interferon production [mutant phenotype: PMID 15800576]
- Ifnar1 acts causally upstream of or within defense response to virus [mutant phenotype: PMID 17277142]
- Ifnar1 acts causally upstream of or within positive regulation of type II interferon production [genetic interaction: PMID 17164250]